Organism: Escherichia coli K-12 MG1655
Source: RegulonDB 14.5
Regulator type: transcription factor
Targets: 1 genes (0 activated, 1 repressed, 0 both)
Site symmetry: inverted-repeat

Regulated transcription units and genes:
- mcbR: mcbR, DNA-binding transcriptional dual regulator McbR
    repressor; strong evidence (binding of purified proteins; gene expression analysis). PMID 18309357

Regulon: YgiV regulon
YgiV had been predicted as a transcriptional regulator However, based on nickel enrichment DNA microarrays and additional gel shift assays, it was identified as a transcriptional repressor of mcbR, which regulates biofilm formation and mucoidity by repressing expression of mcbA (ybiM) . MqsR has a toxic effect on Escherichia coli bacterial growth, which is partially reduced by the ygiV mutation .
Encoded by: ygiV
Also called: YgiV
Active forms: YgiV
